# galactose dehydrogenase
KEGG ortholog K22215
Symbol: galD
EC: 1.1.1.48, 1.1.1.120

Reactions catalysed
- D-Galactose + NAD+ <=> D-Galactono-1,4-lactone + NADH + H+ (R01094)
- D-Galactose + NADP+ <=> D-Galactono-1,4-lactone + NADPH + H+ (R01097)

Pathways
- Galactose metabolism (map00052)
- Metabolic pathways (map01100)

Functional classification
- Enzymes > 1. Oxidoreductases > 1.1  Acting on the CH-OH group of donors > 1.1.1  With NAD+ or NADP+ as acceptor > 1.1.1.48  D-galactose 1-dehydrogenase
- Enzymes > 1. Oxidoreductases > 1.1  Acting on the CH-OH group of donors > 1.1.1  With NAD+ or NADP+ as acceptor > 1.1.1.120  galactose 1-dehydrogenase (NADP+)

Cross-references
- COG: COG1028
- GO: 0019151 0047910

References
- Geddes BA and Oresnik IJ. Inability to catabolize galactose leads to increased ability to compete for nodule occupancy in Sinorhizobium meliloti. J Bacteriol 194:5044-53 (2012) PMID:22797764
